2'-hydroxynicotine (cpd24399) in ModelSEED biochemistry

formula C10H15N2O, charge 1, mass 178.0; SMILES C[NH+]1CCC[C@@]1(O)c1cccnc1; InChIKey BOQRPPFUUSHFGW-SNVBAGLBSA-O

MetaCyc CPD-3187

Formed in:
- O2 + Nicotine + Reduced-Flavoproteins <=> H2O + H+ + 2'-hydroxynicotine + Oxidized-Flavoproteins (rxn26794, EC 1.14.14.1)
- 1-butanone, 4-(methylamino)-1-(3-pyridinyl)- => 2'-hydroxynicotine (rxn26796)
- O2 + Nicotine + Reduced flavin <=> H2O + H+ + Flavin + 2'-hydroxynicotine (rxn47212)